iSbBS512_1146: Glycerophospholipid Metabolism (part 2 of 2)
Organism: Shigella boydii CDC 3083-94
239 reactions and 23 genes.

- Sn-Glycero-3-phosphocholine + H2O -> Choline + Glycerol 3-phosphate + H+ in the periplasm. Glycerophosphodiester phosphodiesterase (Glycerophosphocholine) (EC 3.1.4.46, 3.1.4.2), encoded by glpQ.
- Glycerophosphoserine + H2O -> Glycerol 3-phosphate + H+ + L-Serine in the cytosol. Glycerophosphodiester phosphodiesterase (Glycerophosphoserine) (EC 3.1.4.46), encoded by SbBS512_E3875.
- Glycerophosphoserine + H2O -> Glycerol 3-phosphate + H+ + L-Serine in the periplasm. Glycerophosphodiester phosphodiesterase (Glycerophosphoserine) (EC 3.1.4.46), encoded by glpQ.
- Sn-Glycero-3-phospho-1-inositol + H2O -> Glycerol 3-phosphate + H+ + Myo-Inositol in the cytosol. Glycerophosphodiester phosphodiesterase (Glycerophosphoinositol) (EC 3.1.4.44), encoded by SbBS512_E3875.
- Sn-Glycero-3-phospho-1-inositol + H2O -> Glycerol 3-phosphate + H+ + Myo-Inositol in the periplasm. Glycerophosphodiester phosphodiesterase (Glycerophosphoinositol) (EC 3.1.4.44), encoded by glpQ.
- 2-Acyl-sn-glycero-3-phosphoethanolamine (n-C12:0) + H2O -> Dodecanoate (n-C12:0) + Sn-Glycero-3-phosphoethanolamine + H+ in the cytosol. Lysophospholipase L2 (2-acylglycerophosphoethanolamine, n-C12:0), encoded by pldB.
- 2-Acyl-sn-glycero-3-phosphoethanolamine (n-C14:0) + H2O -> Sn-Glycero-3-phosphoethanolamine + H+ + Tetradecanoate (n-C14:0) in the cytosol. Lysophospholipase L2 (2-acylglycerophosphoethanolamine, n-C14:0), encoded by pldB.
- 2-Acyl-sn-glycero-3-phosphoethanolamine (n-C14:1) + H2O -> Sn-Glycero-3-phosphoethanolamine + H+ + Tetradecenoate (n-C14:1) in the cytosol. Lysophospholipase L2 (2-acylglycerophosphoethanolamine, n-C14:1), encoded by pldB.
- 2-Acyl-sn-glycero-3-phosphoethanolamine (n-C16:0) + H2O -> Sn-Glycero-3-phosphoethanolamine + H+ + Hexadecanoate (n-C16:0) in the cytosol. Lysophospholipase L2 (2-acylglycerophosphoethanolamine, n-C16:0) (EC 3.1.1.5), encoded by pldB.
- 2-Acyl-sn-glycero-3-phosphoethanolamine (n-C16:1) + H2O -> Sn-Glycero-3-phosphoethanolamine + H+ + Hexadecenoate (n-C16:1) in the cytosol. Lysophospholipase L2 (2-acylglycerophosphoethanolamine, n-C16:1), encoded by pldB.
- 2-Acyl-sn-glycero-3-phosphoethanolamine (n-C18:0) + H2O -> Sn-Glycero-3-phosphoethanolamine + H+ + Octadecanoate (n-C18:0) in the cytosol. Lysophospholipase L2 (2-acylglycerophosphoethanolamine, n-C18:0) (EC 3.1.1.5), encoded by pldB.
- 2-Acyl-sn-glycero-3-phosphoethanolamine (n-C18:1) + H2O -> Sn-Glycero-3-phosphoethanolamine + H+ + Octadecenoate (n-C18:1) in the cytosol. Lysophospholipase L2 (2-acylglycerophosphoethanolamine, n-C18:1), encoded by pldB.
- 2-Acyl-sn-glycero-3-phosphoglycerol (n-C12:0) + H2O -> Dodecanoate (n-C12:0) + Glycerophosphoglycerol + H+ in the cytosol. Lysophospholipase L2 (2-acylglycerophosphoglycerol, n-C12:0), encoded by pldB.
- 2-Acyl-sn-glycero-3-phosphoglycerol (n-C14:0) + H2O -> Glycerophosphoglycerol + H+ + Tetradecanoate (n-C14:0) in the cytosol. Lysophospholipase L2 (2-acylglycerophosphoglycerol, n-C14:0), encoded by pldB.
- 2-Acyl-sn-glycero-3-phosphoglycerol (n-C14:1) + H2O -> Glycerophosphoglycerol + H+ + Tetradecenoate (n-C14:1) in the cytosol. Lysophospholipase L2 (2-acylglycerophosphoglycerol, n-C14:1), encoded by pldB.
- 2-Acyl-sn-glycero-3-phosphoglycerol (n-C16:0) + H2O -> Glycerophosphoglycerol + H+ + Hexadecanoate (n-C16:0) in the cytosol. Lysophospholipase L2 (2-acylglycerophosphoglycerol, n-C16:0), encoded by pldB.
- 2-Acyl-sn-glycero-3-phosphoglycerol (n-C16:1) + H2O -> Glycerophosphoglycerol + H+ + Hexadecenoate (n-C16:1) in the cytosol. Lysophospholipase L2 (2-acylglycerophosphoglycerol, n-C16:1), encoded by pldB.
- 2-Acyl-sn-glycero-3-phosphoglycerol (n-C18:0) + H2O -> Glycerophosphoglycerol + H+ + Octadecanoate (n-C18:0) in the cytosol. Lysophospholipase L2 (2-acylglycerophosphoglycerol, n-C18:0), encoded by pldB.
- 2-Acyl-sn-glycero-3-phosphoglycerol (n-C18:1) + H2O -> Glycerophosphoglycerol + H+ + Octadecenoate (n-C18:1) in the cytosol. Lysophospholipase L2 (2-acylglycerophosphoglycerol, n-C18:1), encoded by pldB.
- H2O + Phosphatidylglycerophosphate (didodecanoyl, n-C12:0) -> Phosphatidylglycerol (didodecanoyl, n-C12:0) + Phosphate in the periplasm. Phosphatidylglycerol phosphate phosphatase (periplasm, n-C14:0) (EC 3.1.3.27), encoded by pgpA or pgpB.
- 2 Phosphatidylglycerol (didodecanoyl, n-C12:0) <-> Cardiolipin (tetradodecanoyl, n-C12:0) + Glycerol in the periplasm. Cardiolipin synthase (periplasmic, n-C12:0), encoded by SbBS512_E2563 or cls.
- Cardiolipin (tetradodecanoyl, n-C12:0) + H2O -> H+ + 1,2-didodecanoyl-sn-glycerol 3-phosphate + Phosphatidylglycerol (didodecanoyl, n-C12:0) in the periplasm. Cardiolipin hydrolase (periplasm, n-C12:0), no gene assigned.
- H2O + 1,2-didodecanoyl-sn-glycerol 3-phosphate -> 1,2-Diacyl-sn-glycerol (didodecanoyl, n-C12:0) + Phosphate in the periplasm. Phosphatidate phosphatase (periplasmic, n-C12:0), encoded by pgpB.
- H2O + 1,2-didodecanoyl-sn-glycerol 3-phosphate -> 2-dodecanoyl-sn-glycerol 3-phosphate + Dodecanoate (n-C12:0) in the periplasm. Phospholipase A1 (phosphatidate, n-C12:0) (periplasm) (EC 3.1.1.32), encoded by pldA.
- H2O + 1,2-didodecanoyl-sn-glycerol 3-phosphate -> 1-dodecanoyl-sn-glycerol 3-phosphate + Dodecanoate (n-C12:0) + H+ in the periplasm. Phospholipase A2 (phosphatidate, n-C12:0) (periplasm) (EC 3.1.1.4), encoded by pldA.
- 1-dodecanoyl-sn-glycerol 3-phosphate + H2O -> Dodecanoate (n-C12:0) + Glycerol 3-phosphate + H+ in the periplasm. Lysophospholipase L1 (2-acylglycerophosphotidate, n-C12:0) (periplasm) (EC 3.1.1.5), encoded by tesA.
- H2O + Phosphatidylglycerol (didodecanoyl, n-C12:0) -> 2-Acyl-sn-glycero-3-phosphoglycerol (n-C12:0) + Dodecanoate (n-C12:0) + H+ in the periplasm. Phospholipase A1 (phosphatidylglycerol, n-C12:0) (periplasm), encoded by pldA.
- H2O + Phosphatidylglycerol (didodecanoyl, n-C12:0) -> 1-Acyl-sn-glycero-3-phosphoglycerol (n-C12:0) + Dodecanoate (n-C12:0) + H+ in the periplasm. Phospholipase A2 (phosphatidylglycerol, n-C12:0) (periplasm), encoded by pldA.
- 1-Acyl-sn-glycero-3-phosphoglycerol (n-C12:0) + H2O -> Dodecanoate (n-C12:0) + Glycerophosphoglycerol + H+ in the periplasm. Lysophospholipase L1 (2-acylglycerophosphoglycerol, n-C12:0) (periplasm), encoded by tesA.
- Glycerophosphoglycerol + H2O -> Glycerol 3-phosphate + Glycerol + H+ in the periplasm. Glycerophosphodiester phosphodiesterase (Glycerophosphoglycerol) (EC 3.1.4.46), encoded by glpQ.
- 2 Phosphatidylglycerol (ditetradec-7-enoyl, n-C14:1) <-> Cardiolipin (tetratetradec-7-enoyl, n-C14:1) + Glycerol in the periplasm. Cardiolipin synthase (periplasmic, n-C14:1), encoded by SbBS512_E2563 or cls.
- Cardiolipin (tetratetradec-7-enoyl, n-C14:1) + H2O -> H+ + 1,2-ditetradec-7-enoyl-sn-glycerol 3-phosphate + Phosphatidylglycerol (ditetradec-7-enoyl, n-C14:1) in the periplasm. Cardiolipin hydrolase (periplasm, n-C14:1), no gene assigned.
- H2O + 1,2-ditetradec-7-enoyl-sn-glycerol 3-phosphate -> 1,2-Diacyl-sn-glycerol (ditetradec-7-enoyl, n-C14:1) + Phosphate in the periplasm. Phosphatidate phosphatase (periplasmic, n-C14:1), encoded by pgpB.
- H2O + 1,2-ditetradec-7-enoyl-sn-glycerol 3-phosphate -> 2-tetradec-7-enoyl-sn-glycerol 3-phosphate + Tetradecenoate (n-C14:1) in the periplasm. Phospholipase A1 (phosphatidate, n-C14:1) (periplasm) (EC 3.1.1.32), encoded by pldA.
- H2O + 1,2-ditetradec-7-enoyl-sn-glycerol 3-phosphate -> 1-tetradec-7-enoyl-sn-glycerol 3-phosphate + H+ + Tetradecenoate (n-C14:1) in the periplasm. Phospholipase A2 (phosphatidate, n-C14:1) (periplasm) (EC 3.1.1.4), encoded by pldA.
- 1-tetradec-7-enoyl-sn-glycerol 3-phosphate + H2O -> Glycerol 3-phosphate + H+ + Tetradecenoate (n-C14:1) in the periplasm. Lysophospholipase L1 (2-acylglycerophosphotidate, n-C14:1) (periplasm) (EC 3.1.1.5), encoded by tesA.
- H2O + Phosphatidylglycerol (ditetradec-7-enoyl, n-C14:1) -> 2-Acyl-sn-glycero-3-phosphoglycerol (n-C14:1) + H+ + Tetradecenoate (n-C14:1) in the periplasm. Phospholipase A1 (phosphatidylglycerol, n-C14:1) (periplasm), encoded by pldA.
- H2O + Phosphatidylglycerol (ditetradec-7-enoyl, n-C14:1) -> 1-Acyl-sn-glycero-3-phosphoglycerol (n-C14:1) + H+ + Tetradecenoate (n-C14:1) in the periplasm. Phospholipase A2 (phosphatidylglycerol, n-C14:1) (periplasm), encoded by pldA.
- 1-Acyl-sn-glycero-3-phosphoglycerol (n-C14:1) + H2O -> Glycerophosphoglycerol + H+ + Tetradecenoate (n-C14:1) in the periplasm. Lysophospholipase L1 (2-acylglycerophosphoglycerol, n-C14:1) (periplasm), encoded by tesA.
- 2 Phosphatidylglycerol (dihexadecanoyl, n-C16:0) <-> Cardiolipin (tetrahexadecanoyl, n-C16:0) + Glycerol in the periplasm. Cardiolipin synthase (periplasmic, n-C16:0), encoded by SbBS512_E2563 or cls.
- Cardiolipin (tetrahexadecanoyl, n-C16:0) + H2O -> H+ + 1,2-dihexadecanoyl-sn-glycerol 3-phosphate + Phosphatidylglycerol (dihexadecanoyl, n-C16:0) in the periplasm. Cardiolipin hydrolase (periplasm, n-C16:0), no gene assigned.
- H2O + 1,2-dihexadecanoyl-sn-glycerol 3-phosphate -> 1,2-Diacyl-sn-glycerol (dihexadecanoyl, n-C16:0) + Phosphate in the periplasm. Phosphatidate phosphatase (periplasmic, n-C16:0) (EC 3.1.3.4), encoded by pgpB.
- H2O + 1,2-dihexadecanoyl-sn-glycerol 3-phosphate -> 2-hexadecanoyl-sn-glycerol 3-phosphate + Hexadecanoate (n-C16:0) in the periplasm. Phospholipase A1 (phosphatidate, n-C16:0) (periplasm) (EC 3.1.1.32), encoded by pldA.
- H2O + 1,2-dihexadecanoyl-sn-glycerol 3-phosphate -> 1-hexadecanoyl-sn-glycerol 3-phosphate + H+ + Hexadecanoate (n-C16:0) in the periplasm. Phospholipase A2 (phosphatidate, n-C16:0) (periplasm) (EC 3.1.1.4), encoded by pldA.
- 1-hexadecanoyl-sn-glycerol 3-phosphate + H2O -> Glycerol 3-phosphate + H+ + Hexadecanoate (n-C16:0) in the periplasm. Lysophospholipase L1 (2-acylglycerophosphotidate, n-C16:0) (periplasm) (EC 3.1.1.5), encoded by tesA.
- H2O + Phosphatidylglycerol (dihexadecanoyl, n-C16:0) -> 2-Acyl-sn-glycero-3-phosphoglycerol (n-C16:0) + H+ + Hexadecanoate (n-C16:0) in the periplasm. Phospholipase A1 (phosphatidylglycerol, n-C16:0) (periplasm), encoded by pldA.
- H2O + Phosphatidylglycerol (dihexadecanoyl, n-C16:0) -> 1-Acyl-sn-glycero-3-phosphoglycerol (n-C16:0) + H+ + Hexadecanoate (n-C16:0) in the periplasm. Phospholipase A2 (phosphatidylglycerol, n-C16:0) (periplasm), encoded by pldA.
- 1-Acyl-sn-glycero-3-phosphoglycerol (n-C16:0) + H2O -> Glycerophosphoglycerol + H+ + Hexadecanoate (n-C16:0) in the periplasm. Lysophospholipase L1 (2-acylglycerophosphoglycerol, n-C16:0) (periplasm), encoded by tesA.
- 2 Phosphatidylglycerol (dihexadec-9-enoyl, n-C16:1) <-> Cardiolipin (tetrahexadec-9-enoyl, n-C16:1) + Glycerol in the periplasm. Cardiolipin synthase (periplasmic, n-C16:1), encoded by cls or SbBS512_E2563.
- Cardiolipin (tetrahexadec-9-enoyl, n-C16:1) + H2O -> H+ + 1,2-dihexadec-9-enoyl-sn-glycerol 3-phosphate + Phosphatidylglycerol (dihexadec-9-enoyl, n-C16:1) in the periplasm. Cardiolipin hydrolase (periplasm, n-C16:1), no gene assigned.
- H2O + 1,2-dihexadec-9-enoyl-sn-glycerol 3-phosphate -> 1,2-Diacyl-sn-glycerol (dihexadec-9-enoyl, n-C16:1) + Phosphate in the periplasm. Phosphatidate phosphatase (periplasmic, n-C16:1), encoded by pgpB.
- H2O + 1,2-dihexadec-9-enoyl-sn-glycerol 3-phosphate -> 2-hexadec-9-enoyl-sn-glycerol 3-phosphate + Hexadecenoate (n-C16:1) in the periplasm. Phospholipase A1 (phosphatidate, n-C16:1) (periplasm), encoded by pldA.
- H2O + 1,2-dihexadec-9-enoyl-sn-glycerol 3-phosphate -> 1-hexadec-9-enoyl-sn-glycerol 3-phosphate + H+ + Hexadecenoate (n-C16:1) in the periplasm. Phospholipase A2 (phosphatidate, n-C16:1) (periplasm), encoded by pldA.
- 1-hexadec-9-enoyl-sn-glycerol 3-phosphate + H2O -> Glycerol 3-phosphate + H+ + Hexadecenoate (n-C16:1) in the periplasm. Lysophospholipase L1 (2-acylglycerophosphotidate, n-C16:1) (periplasm), encoded by tesA.
- H2O + Phosphatidylglycerol (dihexadec-9-enoyl, n-C16:1) -> 2-Acyl-sn-glycero-3-phosphoglycerol (n-C16:1) + H+ + Hexadecenoate (n-C16:1) in the periplasm. Phospholipase A1 (phosphatidylglycerol, n-C16:1) (periplasm), encoded by pldA.
- H2O + Phosphatidylglycerol (dihexadec-9-enoyl, n-C16:1) -> 1-Acyl-sn-glycero-3-phosphoglycerol (n-C16:1) + H+ + Hexadecenoate (n-C16:1) in the periplasm. Phospholipase A2 (phosphatidylglycerol, n-C16:1) (periplasm), encoded by pldA.
- 1-Acyl-sn-glycero-3-phosphoglycerol (n-C16:1) + H2O -> Glycerophosphoglycerol + H+ + Hexadecenoate (n-C16:1) in the periplasm. Lysophospholipase L1 (2-acylglycerophosphoglycerol, n-C16:1) (periplasm), encoded by tesA.
- 2 Phosphatidylglycerol (dioctadecanoyl, n-C18:0) <-> Cardiolipin (tetraoctadecanoyl, n-C18:0) + Glycerol in the periplasm. Cardiolipin synthase (periplasmic, n-C18:0), encoded by SbBS512_E2563 or cls.
- Cardiolipin (tetraoctadecanoyl, n-C18:0) + H2O -> H+ + 1,2-dioctadecanoyl-sn-glycerol 3-phosphate + Phosphatidylglycerol (dioctadecanoyl, n-C18:0) in the periplasm. Cardiolipin hydrolase (periplasm, n-C18:0), no gene assigned.
- H2O + 1,2-dioctadecanoyl-sn-glycerol 3-phosphate -> 1,2-Diacyl-sn-glycerol (dioctadecanoyl, n-C18:0) + Phosphate in the periplasm. Phosphatidate phosphatase (periplasmic, n-C18:0), encoded by pgpB.
- H2O + 1,2-dioctadecanoyl-sn-glycerol 3-phosphate -> 2-octadecanoyl-sn-glycerol 3-phosphate + Octadecanoate (n-C18:0) in the periplasm. Phospholipase A1 (phosphatidate, n-C18:0) (periplasm) (EC 3.1.1.32), encoded by pldA.
- H2O + 1,2-dioctadecanoyl-sn-glycerol 3-phosphate -> 1-octadecanoyl-sn-glycerol 3-phosphate + H+ + Octadecanoate (n-C18:0) in the periplasm. Phospholipase A2 (phosphatidate, n-C18:0) (periplasm) (EC 3.1.1.4), encoded by pldA.
- 1-octadecanoyl-sn-glycerol 3-phosphate + H2O -> Glycerol 3-phosphate + H+ + Octadecanoate (n-C18:0) in the periplasm. Lysophospholipase L1 (2-acylglycerophosphotidate, n-C18:0) (periplasm) (EC 3.1.1.5), encoded by tesA.
- H2O + Phosphatidylglycerol (dioctadecanoyl, n-C18:0) -> 2-Acyl-sn-glycero-3-phosphoglycerol (n-C18:0) + H+ + Octadecanoate (n-C18:0) in the periplasm. Phospholipase A1 (phosphatidylglycerol, n-C18:0) (periplasm), encoded by pldA.
- H2O + Phosphatidylglycerol (dioctadecanoyl, n-C18:0) -> 1-Acyl-sn-glycero-3-phosphoglycerol (n-C18:0) + H+ + Octadecanoate (n-C18:0) in the periplasm. Phospholipase A2 (phosphatidylglycerol, n-C18:0) (periplasm), encoded by pldA.
- 1-Acyl-sn-glycero-3-phosphoglycerol (n-C18:0) + H2O -> Glycerophosphoglycerol + H+ + Octadecanoate (n-C18:0) in the periplasm. Lysophospholipase L1 (2-acylglycerophosphoglycerol, n-C18:0) (periplasm), encoded by tesA.
- 2 Phosphatidylglycerol (dioctadec-11-enoyl, n-C18:1) <-> Cardiolipin (tetraoctadec-11-enoyl, n-C18:1) + Glycerol in the periplasm. Cardiolipin synthase (periplasmic, n-C18:1), encoded by SbBS512_E2563 or cls.
- Cardiolipin (tetraoctadec-11-enoyl, n-C18:1) + H2O -> H+ + 1,2-dioctadec-11-enoyl-sn-glycerol 3-phosphate + Phosphatidylglycerol (dioctadec-11-enoyl, n-C18:1) in the periplasm. Cardiolipin hydrolase (periplasm, n-C18:1), no gene assigned.
- H2O + 1,2-dioctadec-11-enoyl-sn-glycerol 3-phosphate -> 1,2-Diacyl-sn-glycerol (dioctadec-11-enoyl, n-C18:1) + Phosphate in the periplasm. Phosphatidate phosphatase (periplasmic, n-C18:1), encoded by pgpB.
- H2O + 1,2-dioctadec-11-enoyl-sn-glycerol 3-phosphate -> 2-octadec-11-enoyl-sn-glycerol 3-phosphate + Octadecenoate (n-C18:1) in the periplasm. Phospholipase A1 (phosphatidate, n-C18:1) (periplasm), encoded by pldA.
- H2O + 1,2-dioctadec-11-enoyl-sn-glycerol 3-phosphate -> 1-octadec-11-enoyl-sn-glycerol 3-phosphate + H+ + Octadecenoate (n-C18:1) in the periplasm. Phospholipase A2 (phosphatidate, n-C18:1) (periplasm), encoded by pldA.
- 1-octadec-11-enoyl-sn-glycerol 3-phosphate + H2O -> Glycerol 3-phosphate + H+ + Octadecenoate (n-C18:1) in the periplasm. Lysophospholipase L1 (2-acylglycerophosphotidate, n-C18:1) (periplasm), encoded by tesA.
- H2O + Phosphatidylglycerol (dioctadec-11-enoyl, n-C18:1) -> 2-Acyl-sn-glycero-3-phosphoglycerol (n-C18:1) + H+ + Octadecenoate (n-C18:1) in the periplasm. Phospholipase A1 (phosphatidylglycerol, n-C18:1) (periplasm), encoded by pldA.
- H2O + Phosphatidylglycerol (dioctadec-11-enoyl, n-C18:1) -> 1-Acyl-sn-glycero-3-phosphoglycerol (n-C18:1) + H+ + Octadecenoate (n-C18:1) in the periplasm. Phospholipase A2 (phosphatidylglycerol, n-C18:1) (periplasm), encoded by pldA.
- 1-Acyl-sn-glycero-3-phosphoglycerol (n-C18:1) + H2O -> Glycerophosphoglycerol + H+ + Octadecenoate (n-C18:1) in the periplasm. Lysophospholipase L1 (2-acylglycerophosphoglycerol, n-C18:1) (periplasm), encoded by tesA.
- 2 Phosphatidylglycerol (ditetradecanoyl, n-C14:0) <-> Cardiolipin (tetratetradecanoyl, n-C14:0) + Glycerol in the periplasm. Cardiolipin synthase (periplasmic, n-C14:0), encoded by cls or SbBS512_E2563.
- Cardiolipin (tetratetradecanoyl, n-C14:0) + H2O -> H+ + 1,2-ditetradecanoyl-sn-glycerol 3-phosphate + Phosphatidylglycerol (ditetradecanoyl, n-C14:0) in the periplasm. Cardiolipin hydrolase (periplasm, n-C14:0), no gene assigned.
- H2O + 1,2-ditetradecanoyl-sn-glycerol 3-phosphate -> 1,2-Diacyl-sn-glycerol (ditetradecanoyl, n-C14:0) + Phosphate in the periplasm. Phosphatidate phosphatase (periplasmic, n-C14:0), encoded by pgpB.
- H2O + 1,2-ditetradecanoyl-sn-glycerol 3-phosphate -> 2-tetradecanoyl-sn-glycerol 3-phosphate + Tetradecanoate (n-C14:0) in the periplasm. Phospholipase A1 (phosphatidate, n-C14:0) (periplasm) (EC 3.1.1.32), encoded by pldA.
- H2O + 1,2-ditetradecanoyl-sn-glycerol 3-phosphate -> 1-tetradecanoyl-sn-glycerol 3-phosphate + H+ + Tetradecanoate (n-C14:0) in the periplasm. Phospholipase A2 (phosphatidate, n-C14:0) (periplasm) (EC 3.1.1.4), encoded by pldA.
- 1-tetradecanoyl-sn-glycerol 3-phosphate + H2O -> Glycerol 3-phosphate + H+ + Tetradecanoate (n-C14:0) in the periplasm. Lysophospholipase L1 (2-acylglycerophosphotidate, n-C14:0) (periplasm) (EC 3.1.1.5), encoded by tesA.
- H2O + Phosphatidylglycerol (ditetradecanoyl, n-C14:0) -> 2-Acyl-sn-glycero-3-phosphoglycerol (n-C14:0) + H+ + Tetradecanoate (n-C14:0) in the periplasm. Phospholipase A1 (phosphatidylglycerol, n-C14:0) (periplasm), encoded by pldA.
- H2O + Phosphatidylglycerol (ditetradecanoyl, n-C14:0) -> 1-Acyl-sn-glycero-3-phosphoglycerol (n-C14:0) + H+ + Tetradecanoate (n-C14:0) in the periplasm. Phospholipase A2 (phosphatidylglycerol, n-C14:0) (periplasm), encoded by pldA.
- 1-Acyl-sn-glycero-3-phosphoglycerol (n-C14:0) + H2O -> Glycerophosphoglycerol + H+ + Tetradecanoate (n-C14:0) in the periplasm. Lysophospholipase L1 (2-acylglycerophosphoglycerol, n-C14:0) (periplasm), encoded by tesA.
- H2O + Phosphatidylglycerophosphate (ditetradecanoyl, n-C14:0) -> Phosphatidylglycerol (ditetradecanoyl, n-C14:0) + Phosphate in the periplasm. Phosphatidylglycerol phosphate phosphatase (periplasm, n-C14:0), encoded by pgpA or pgpB.
- H2O + Phosphatidylglycerophosphate (ditetradec-7-enoyl, n-C14:1) -> Phosphatidylglycerol (ditetradec-7-enoyl, n-C14:1) + Phosphate in the periplasm. Phosphatidylglycerol phosphate phosphatase (periplasm, n-C14:1), encoded by pgpA or pgpB.
- H2O + Phosphatidylglycerophosphate (dihexadecanoyl, n-C16:0) -> Phosphatidylglycerol (dihexadecanoyl, n-C16:0) + Phosphate in the periplasm. Phosphatidylglycerol phosphate phosphatase (periplasm, n-C16:0) (EC 3.1.3.27), encoded by pgpA or pgpB.
- H2O + Phosphatidylglycerophosphate (dihexadec-9-enoyl, n-C16:1) -> Phosphatidylglycerol (dihexadec-9-enoyl, n-C16:1) + Phosphate in the periplasm. Phosphatidylglycerol phosphate phosphatase (periplasm, n-C16:1) (EC 3.1.3.27), encoded by pgpA or pgpB.
- H2O + Phosphatidylglycerophosphate (dioctadecanoyl, n-C18:0) -> Phosphatidylglycerol (dioctadecanoyl, n-C18:0) + Phosphate in the periplasm. Phosphatidylglycerol phosphate phosphatase (periplasm, n-C18:0) (EC 3.1.3.27), encoded by pgpA or pgpB.
- H2O + Phosphatidylglycerophosphate (dioctadec-11-enoyl, n-C18:1) -> Phosphatidylglycerol (dioctadec-11-enoyl, n-C18:1) + Phosphate in the periplasm. Phosphatidylglycerol phosphate phosphatase (periplasm, n-C18:1) (EC 3.1.3.27), encoded by pgpA or pgpB.
- H2O + Phosphatidylethanolamine (didodecanoyl, n-C12:0) -> 2-Acyl-sn-glycero-3-phosphoethanolamine (n-C12:0) + Dodecanoate (n-C12:0) + H+ in the periplasm. Phospholipase A1 (phosphatidylethanolamine, n-C12:0) (periplasm), encoded by pldA.
- H2O + Phosphatidylethanolamine (ditetradecanoyl, n-C14:0) -> 2-Acyl-sn-glycero-3-phosphoethanolamine (n-C14:0) + H+ + Tetradecanoate (n-C14:0) in the periplasm. Phospholipase A1 (phosphatidylethanolamine, n-C14:0) (periplasm), encoded by pldA.
- H2O + Phosphatidylethanolamine (ditetradec-7-enoyl, n-C14:1) -> 2-Acyl-sn-glycero-3-phosphoethanolamine (n-C14:1) + H+ + Tetradecenoate (n-C14:1) in the periplasm. Phospholipase A1 (phosphatidylethanolamine, n-C14:1) (periplasm), encoded by pldA.
- H2O + Phosphatidylethanolamine (dihexadecanoyl, n-C16:0) -> 2-Acyl-sn-glycero-3-phosphoethanolamine (n-C16:0) + H+ + Hexadecanoate (n-C16:0) in the periplasm. Phospholipase A1 (phosphatidylethanolamine, n-C16:0) (periplasm) (EC 3.1.1.32), encoded by pldA.
- H2O + Phosphatidylethanolamine (dihexadec-9enoyl, n-C16:1) -> 2-Acyl-sn-glycero-3-phosphoethanolamine (n-C16:1) + H+ + Hexadecenoate (n-C16:1) in the periplasm. Phospholipase A1 (phosphatidylethanolamine, n-C16:1) (periplasm), encoded by pldA.
- H2O + Phosphatidylethanolamine (dioctadecanoyl, n-C18:0) -> 2-Acyl-sn-glycero-3-phosphoethanolamine (n-C18:0) + H+ + Octadecanoate (n-C18:0) in the periplasm. Phospholipase A1 (phosphatidylethanolamine, n-C18:0) (periplasm) (EC 3.1.1.32), encoded by pldA.
- H2O + Phosphatidylethanolamine (dioctadec-11-enoyl, n-C18:1) -> 2-Acyl-sn-glycero-3-phosphoethanolamine (n-C18:1) + H+ + Octadecenoate (n-C18:1) in the periplasm. Phospholipase A1 (phosphatidylethanolamine, n-C18:1) (periplasm), encoded by pldA.
- H2O + Phosphatidylethanolamine (didodecanoyl, n-C12:0) -> 1-Acyl-sn-glycero-3-phosphoethanolamine (n-C12:0) + Dodecanoate (n-C12:0) + H+ in the periplasm. Phospholipase A2 (phosphatidylethanolamine, n-C12:0) (periplasm), encoded by pldA.
- 1-Acyl-sn-glycero-3-phosphoethanolamine (n-C12:0) + H2O -> Dodecanoate (n-C12:0) + Sn-Glycero-3-phosphoethanolamine + H+ in the periplasm. Lysophospholipase L1 (2-acylglycerophosphoethanolamine, n-C12:0) (periplasm), encoded by tesA.
- Sn-Glycero-3-phosphoethanolamine + H2O -> Ethanolamine + Glycerol 3-phosphate + H+ in the periplasm. Glycerophosphodiester phosphodiesterase (Glycerophosphoethanolamine) (EC 3.1.4.46, 3.1.4.2), encoded by glpQ.
- H2O + Phosphatidylethanolamine (ditetradecanoyl, n-C14:0) -> 1-Acyl-sn-glycero-3-phosphoethanolamine (n-C14:0) + H+ + Tetradecanoate (n-C14:0) in the periplasm. Phospholipase A2 (phosphatidylethanolamine, n-C14:0) (periplasm), encoded by pldA.
- 1-Acyl-sn-glycero-3-phosphoethanolamine (n-C14:0) + H2O -> Sn-Glycero-3-phosphoethanolamine + H+ + Tetradecanoate (n-C14:0) in the periplasm. Lysophospholipase L1 (2-acylglycerophosphoethanolamine, n-C14:0) (periplasm), encoded by tesA.
- H2O + Phosphatidylethanolamine (ditetradec-7-enoyl, n-C14:1) -> 1-Acyl-sn-glycero-3-phosphoethanolamine (n-C14:1) + H+ + Tetradecenoate (n-C14:1) in the periplasm. Phospholipase A2 (phosphatidylethanolamine, n-C14:1) (periplasm), encoded by pldA.
- 1-Acyl-sn-glycero-3-phosphoethanolamine (n-C14:1) + H2O -> Sn-Glycero-3-phosphoethanolamine + H+ + Tetradecenoate (n-C14:1) in the periplasm. Lysophospholipase L1 (2-acylglycerophosphoethanolamine, n-C14:1) (periplasm), encoded by tesA.
- H2O + Phosphatidylethanolamine (dihexadecanoyl, n-C16:0) -> 1-Acyl-sn-glycero-3-phosphoethanolamine (n-C16:0) + H+ + Hexadecanoate (n-C16:0) in the periplasm. Phospholipase A2 (phosphatidylethanolamine, n-C16:0) (periplasm), encoded by pldA.
- 1-Acyl-sn-glycero-3-phosphoethanolamine (n-C16:0) + H2O -> Sn-Glycero-3-phosphoethanolamine + H+ + Hexadecanoate (n-C16:0) in the periplasm. Lysophospholipase L1 (2-acylglycerophosphoethanolamine, n-C16:0) (periplasm), encoded by tesA.
- H2O + Phosphatidylethanolamine (dihexadec-9enoyl, n-C16:1) -> 1-Acyl-sn-glycero-3-phosphoethanolamine (n-C16:1) + H+ + Hexadecenoate (n-C16:1) in the periplasm. Phospholipase A2 (phosphatidylethanolamine, n-C16:1) (periplasm), encoded by pldA.
- 1-Acyl-sn-glycero-3-phosphoethanolamine (n-C16:1) + H2O -> Sn-Glycero-3-phosphoethanolamine + H+ + Hexadecenoate (n-C16:1) in the periplasm. Lysophospholipase L1 (2-acylglycerophosphoethanolamine, n-C16:1) (periplasm), encoded by tesA.
- H2O + Phosphatidylethanolamine (dioctadecanoyl, n-C18:0) -> 1-Acyl-sn-glycero-3-phosphoethanolamine (n-C18:0) + H+ + Octadecanoate (n-C18:0) in the periplasm. Phospholipase A2 (phosphatidylethanolamine, n-C18:0) (periplasm), encoded by pldA.
- 1-Acyl-sn-glycero-3-phosphoethanolamine (n-C18:0) + H2O -> Sn-Glycero-3-phosphoethanolamine + H+ + Octadecanoate (n-C18:0) in the periplasm. Lysophospholipase L1 (2-acylglycerophosphoethanolamine, n-C18:0) (periplasm), encoded by tesA.
- H2O + Phosphatidylethanolamine (dioctadec-11-enoyl, n-C18:1) -> 1-Acyl-sn-glycero-3-phosphoethanolamine (n-C18:1) + H+ + Octadecenoate (n-C18:1) in the periplasm. Phospholipase A2 (phosphatidylethanolamine, n-C18:1) (periplasm), encoded by pldA.
- 1-Acyl-sn-glycero-3-phosphoethanolamine (n-C18:1) + H2O -> Sn-Glycero-3-phosphoethanolamine + H+ + Octadecenoate (n-C18:1) in the periplasm. Lysophospholipase L1 (2-acylglycerophosphoethanolamine, n-C18:1) (periplasm), encoded by tesA.
- 2-dodecanoyl-sn-glycerol 3-phosphate + H2O -> Dodecanoate (n-C12:0) + Glycerol 3-phosphate + 2 H+ in the cytosol. Lysophospholipase L2 (2-acylglycerophosphotidate, n-C12:0) (EC 3.1.1.5), encoded by pldB.
- 2-tetradecanoyl-sn-glycerol 3-phosphate + H2O -> Glycerol 3-phosphate + 2 H+ + Tetradecanoate (n-C14:0) in the cytosol. Lysophospholipase L2 (2-acylglycerophosphotidate, n-C14:0) (EC 3.1.1.5), encoded by pldB.
- 2-tetradec-7-enoyl-sn-glycerol 3-phosphate + H2O -> Glycerol 3-phosphate + 2 H+ + Tetradecenoate (n-C14:1) in the cytosol. Lysophospholipase L2 (2-acylglycerophosphotidate, n-C14:1) (EC 3.1.1.5), encoded by pldB.
- 2-hexadecanoyl-sn-glycerol 3-phosphate + H2O -> Glycerol 3-phosphate + 2 H+ + Hexadecanoate (n-C16:0) in the cytosol. Lysophospholipase L2 (2-acylglycerophosphotidate, n-C16:0) (EC 3.1.1.5), encoded by pldB.
- 2-hexadec-9-enoyl-sn-glycerol 3-phosphate + H2O -> Glycerol 3-phosphate + 2 H+ + Hexadecenoate (n-C16:1) in the cytosol. Lysophospholipase L2 (2-acylglycerophosphotidate, n-C16:1), encoded by pldB.
- 2-octadecanoyl-sn-glycerol 3-phosphate + H2O -> Glycerol 3-phosphate + 2 H+ + Octadecanoate (n-C18:0) in the cytosol. Lysophospholipase L2 (2-acylglycerophosphotidate, n-C18:0) (EC 3.1.1.5), encoded by pldB.
- 2-octadec-11-enoyl-sn-glycerol 3-phosphate + H2O -> Glycerol 3-phosphate + 2 H+ + Octadecenoate (n-C18:1) in the cytosol. Lysophospholipase L2 (2-acylglycerophosphotidate, n-C18:1), encoded by pldB.